Regulon: ArgR regulon
Organism: Chlorobium phaeobacteroides BS1
Source: RegPrecise 3
Regulator type: Transcription factor
Regulation mode: repressor (activator)
Size: 6 genes in 1 operons
Method: comparative genomics reconstruction; positions are relative to the first gene's start codon
Biological process: Arginine biosynthesis
Effector: Arginine
Regulator family: ArgR
Regulator locus tag: Cphamn1_1333
Regulog: ArgR - Chlorobiales

Regulated operons:
Operon argC-argJ-argB-argF-argR-argG
  Sites: TGAATATTAATTCA at -134 (score 5); AGAATATATATTCA at -115 (score 5.2)
  argC (Cphamn1_1337): N-acetyl-gamma-glutamyl-phosphate reductase (EC 1.2.1.38)
  argJ (Cphamn1_1336): Glutamate N-acetyltransferase (EC 2.3.1.35) / N-acetylglutamate synthase (EC 2.3.1.1)
  argB (Cphamn1_1335): Acetylglutamate kinase (EC 2.7.2.8)
  argF (Cphamn1_1334): Ornithine carbamoyltransferase (EC 2.1.3.3)
  argR (Cphamn1_1333): Arginine metabolism transcriptional regulator ArgR, ArgR family
  argG (Cphamn1_1332): Argininosuccinate synthase (EC 6.3.4.5)
